Organism: Danio rerio

Ligands in cell-cell communication lists:
1. jam2a (Junctional adhesion molecule 2A): listed by CellChatDB, ConnectomeDB2025; JAM signalling; cell-cell contact; KEGG: mmu04514; PMID 25119047
2. [this receptor]: listed by CellChatDB; JAM signalling; cell-cell contact; KEGG: mmu04514
3. f11r.2: listed by CellChatDB; JAM signalling; cell-cell contact; KEGG: mmu04514
4. jam2b: listed by CellChatDB; JAM signalling; cell-cell contact; KEGG: mmu04514
5. jam3a: listed by CellChatDB; JAM signalling; cell-cell contact; KEGG: mmu04514
6. jam3b (Junctional adhesion molecule 3B): listed by CellChatDB; JAM signalling; cell-cell contact; KEGG: mmu04514

Receptor: f11r.1